8-bromoguanosino-3',5'-cyclic monophosphorothioate
organism not stated, Comparative Toxicogenomics Database, MeSH C083763

8-bromoguanosino-3',5'-cyclic monophosphorothioate analog results in decreased activity of protein:
- PRKG1 (PMID 12620371)

8-bromoguanosino-3',5'-cyclic monophosphorothioate results in decreased activity of protein:
- PRKG1 (PMID 12620371)
